MNXR129661: dimethylpropiothetin dethiomethylase

Reaction: 3-Disulfanylpropanoic acid + pyruvate + NH4(+) = Desaminocystine + H2O
Not balanced or not checked.
Compounds:
- 3-Disulfanylpropanoic acid (MNXM166164; sabiorkM:25247), C3H6O2S2, charge 0, SMILES O=C(O)CCSS
- pyruvate (MNXM23; chebi:15361), C3H3O3, charge -1, SMILES CC(=O)C(=O)[O-]
- NH4(+) (MNXM729302; chebi:28938), H4N, charge 1, SMILES [H][N+]([H])([H])[H]
- Desaminocystine (MNXM167629; sabiorkM:25214)
- H2O (WATER; mnx:WATER), H2O, charge 0, SMILES [H]O[H]
EC numbers: 4.4.1.3 (dimethylpropiothetin dethiomethylase)

The same reaction in each source database:
- SABIO-RK 10374: H2O + Desaminocystine = Pyruvate + NH3 + 3-Disulfanylpropanoic acid
